Schema of putative pathways increasing miR-27a and reducing PPARG that increase ET-1 and endothelial dysfunction in sickle cell disease (SCD)
Peroxisome Proliferator-Activated Receptor γ Regulates the V-Ets Avian Erythroblastosis Virus E26 Oncogene Homolog 1/microRNA-27a Axis to Reduce Endothelin-1 and Endothelial Dysfunction in the Sickle Cell Mouse Lung. Bum-Yong Kang, et al. Am J Respir Cell Mol Biol. 2017 Jan;56(1):131-144. PMC5248964, F7

Schema of putative pathways increasing miR-27a and reducing PPARγ that increase ET-1 and endothelial dysfunction in sickle cell disease (SCD). The current findings suggest that products of hemolysis in SCD, such as hemin, activate the transcription factor ETS1 to stimulate the expression of miR-27a. Increases in miR-27a reduce PPARγ, leading to increased ET-1, endothelial dysfunction, and pulmonary hypertension (PH). Stimulation of PPARγ with pharmacological ligands such as RSG attenuates increases in miR-27a and downstream ET-1 levels and endothelial dysfunction, suggesting that this pathway may provide an opportunity for new therapeutic targeting and intervention in SCD-PH.
